iMM1415: Urea cycle/amino group metabolism
Organism: Mus musculus
25 reactions and 20 genes.

reaction | equation | compartment | EC | gene rule | PMID
Acetylornithine deacetylase | N2-Acetyl-L-ornithine + H2O → Acetate + Ornithine | cytosol | 3.5.1.16, 3.5.1.14 | Acy1 | -
Glycine amidinotransferase (c) | L-Arginine + Glycine ⇌ Guanidinoacetate + Ornithine | cytosol | 2.1.4.1 | Gatm | -
Guanidinoacetate N-methyltransferase (c) | S-Adenosyl-L-methionine + Guanidinoacetate ⇌ S-Adenosyl-L-homocysteine + Creatine cytosol + H+ | cytosol | 2.1.1.2 | Gamt or Gamt | -
ATP Creatine kinase (c) | ATP C10H12N5O13P3 + Creatine cytosol ⇌ ADP C10H12N5O10P2 + Phosphocreatine | cytosol | 2.7.3.2 | Ckb or (Ckm and Ckb) or Ckm | -
Creatinine synthase | Phosphocreatine → Creatinine + H+ + Phosphate | cytosol | - | - | -
Creatine transport to/from mitochondria via diffusion | Creatine cytosol [cytosol] → Creatine cytosol [mitochondria] | several | - | - | -
ATP Creatine kinase | ATP C10H12N5O13P3 + Creatine cytosol → ADP C10H12N5O10P2 + Phosphocreatine | mitochondria | 2.7.3.2 | 1159 or Ckmt2 | -
Phosphocreatine transport to/from mitochondria via diffusion | Phosphocreatine [mitochondria] → Phosphocreatine [cytosol] | several | - | - | -
Ornithine Decarboxylase | H+ + Ornithine → CO2 + Putrescine | cytosol | 4.1.1.17 | Odc1 | -
Spermidine synthase | S-Adenosylmethioninamine + Putrescine → 5-Methylthioadenosine + H+ + Spermidine | cytosol | 2.5.1.16 | Srm | -
Spermine synthase | S-Adenosylmethioninamine + Spermidine → 5-Methylthioadenosine + H+ + Spermine C10H30N4 | cytosol | 2.5.1.22, 2.5.1.16 | Sms | -
N acetyl g glutamyl phosphate reductase  irreversible  mitochondrial | N-Acetyl-L-glutamyl 5-phosphate + H+ + NADPH → N-Acetyl-L-glutamate 5-semialdehyde + NADP+ + Phosphate | mitochondria | 1.2.1.38 | Aldh18a1 | -
Arginase | L-Arginine + H2O → Ornithine + Urea CH4N2O | cytosol | 3.5.3.1 | Arg1 | -
Urea transport via diffusion | Urea CH4N2O [cytosol] ⇌ Urea CH4N2O [mitochondria] | several | - | Aqp9 | -
Arginase (m) | L-Arginine + H2O → Ornithine + Urea CH4N2O | mitochondria | 3.5.3.1 | Arg2 | -
L-Ornithine:2-oxo-acid aminotransferase | 2-Oxoglutarate + Ornithine ⇌ L-Glutamate 5-semialdehyde + L-Glutamate | mitochondria | 2.6.1.13 | Oat | -
N acteylglutamate synthase  mitochondrial | Acetyl-CoA + L-Glutamate → N-Acetyl-L-glutamate + CoA + H+ | mitochondria | 2.3.1.1 | Nags | -
Glutamate 5-kinase (m) | ATP C10H12N5O13P3 + L-Glutamate → ADP C10H12N5O10P2 + L-Glutamate 5-phosphate | mitochondria | 2.7.2.11 | Aldh18a1 | -
Glutamate-5-semialdehyde dehydrogenase, mitochondria | L-Glutamate 5-phosphate + H+ + NADPH → L-Glutamate 5-semialdehyde + NADP+ + Phosphate | mitochondria | 1.2.1.41 | Aldh18a1 | -
Ornithine carbamoyltransferase, irreversible | Carbamoyl phosphate + Ornithine → L-Citrulline + H+ + Phosphate | mitochondria | 2.1.3.3 | Otc | -
L-glutamate 5-semialdehyde dehydratase (spontaneous) | L-Glutamate 5-semialdehyde → 1-Pyrroline-5-carboxylate + H2O + H+ | cytosol | - | - | -
Pyrroline-5-carboxylate reductase | 1-Pyrroline-5-carboxylate + 2 H+ + NADPH → NADP+ + L-Proline | cytosol | 1.5.1.2 | Pycr2 or Pycr3 | -
Pyrroline-5-carboxylate reductase(nadh) | 1-Pyrroline-5-carboxylate + 2 H+ + NADH → NAD+ + L-Proline | cytosol | 1.5.1.2, 1.5.99.8 | Pycr2 or Pycr3 | -
HCO3 equilibration reaction | CO2 + H2O ⇌ H+ + Bicarbonate | mitochondria | 4.2.1.1 | - | -
Sarcosine dehydrogenase (m) | FAD + Sarcosine C3H7NO2 + 5,6,7,8-Tetrahydrofolate → FADH2 + Glycine + 5,10-Methylenetetrahydrofolate | mitochondria | - | Sardh | -